Organism: Bacillus subtilis 168
Source: SubtiWiki functional category

Genes and their functions:
- alaP (BSU_30530): uptake of D- and L-alanine and of ß-alanine
   product: alanine permease
   reaction: uptake of D- and L-alanine and of ß-alanine [PMID 38470260, 33155333]
   localization: Cell membrane (according to UniProt)
- alaT (BSU_31400): biosynthesis of L-alanine
   product: PLP-dependent L-alanine aminotransferase
   reaction: pyruvate + glutamate => L-alanine + 2-oxoglutarate [PMID 33155333]
- alr (BSU_04640): peptidoglycan biosynthesis
   product: alanine racemase
   EC: 5.1.1.1
   reaction: L-alanine => D-alanine (according to UniProt)
   essential: yes
- dat (BSU_09670): peptidoglycan precursor biosynthesis
   product: D-alanine aminotransferase
   EC: 2.6.1.21
   reaction: 2-oxoglutarate + D-alanine => D-glutamate + pyruvate (according to UniProt)
   cofactors: PLP (according to UniProt)

The category is: Biosynthesis/acquisition of L- and D-alanine

Parent categories: Metabolism > Amino acid/ nitrogen metabolism > Biosynthesis/ acquisition of amino acids
